CMP-3-deoxy-D-manno-octulosonate biosynthesis in Methylobacillus flagellatus (strain ATCC 51484 / DSM 6875 / VKM B-1610 / KT)

Class: Nucleotide-sugar biosynthesis

Sub-pathway: CMP-3-deoxy-D-manno-octulosonate from 3-deoxy-D-manno-octulosonate and CTP
Step 1 of 1: 3-deoxy-manno-octulosonate cytidylyltransferase, gene kdsB (Mfla_2087), UniProt Q1GZI3, EC 2.7.7.38
  3-deoxy-alpha-D-manno-oct-2-ulosonate + CTP = CMP-3-deoxy-beta-D-manno-octulosonate + diphosphate [RHEA:23448]
  Location: Cytoplasm
  Evidence for the pathway: by sequence model
